Kinetic measurements of one enzymatic reaction
Aspergillus nidulans: isocitrate lyase (EC 4.1.3.1), mclA (Q599M3). Source: Generation and phenotypic characterization of Aspergillus nidulans methylisocitrate lyase deletion mutants: methylisocitrate inhibits growth and conidiation (PMID 16151139).
  forward direction; tissue mycelium; cofactor Mg2+; pH 7; concentration(Mg2+) 0.002 M, concentration(D-Isocitrate) 5e-05 to 0.0005 M, kcat/Km(D-Isocitrate) 2.47e+04 M^-1 s^-1, Vmax 0.0001433 katal g^-1, kcat 8.63 s^-1, Km(D-Isocitrate) 0.00035 M
Phycomyces blakesleeanus: isocitrate lyase (EC 4.1.3.1), PHYBLDRAFT_176950 (A0A167P940). Source: Isocitrate lyase from Phycomyces blakesleeanus. The role of Mg2+ ions, kinetics and evidence for two classes of modifiable thiol groups (PMID 2268266).
  forward direction; tissue mycelium; cofactor Mg2+; rate law Michaelis-Menten; pH 6.8, 30 °C; concentration(Mg2+) 0.005 M, Kd(D-Isocitrate) 2.3e-05 ± 4e-07 M, Km(D-Isocitrate) 5.8e-05 ± 1e-06 M, Vmax 5.667e-05 ± 5e-07 s^-1
  reverse direction; tissue mycelium; cofactor Mg2+; rate law Ordered Bi Uni; pH 7.5, 30 °C; Vmax 2.367e-05 ± 1.667e-06 s^-1, concentration(Succinate) 0.000125 to 0.001 M, Km(Succinate) 0.00065 ± 6e-05 M, concentration(Mg2+) 0.005 M, Kd(Glyoxylate) 5.2e-05 ± 1e-06 M, concentration(Glyoxylate) 2.5e-05 to 0.0003 M, Km(Glyoxylate) 2.8e-05 ± 2e-07 M, Kd(Succinate) 0.0005 ± 4e-05 M
  forward direction; tissue mycelium; cofactor Mg2+; rate law Mixed product inhibition; pH 6.8, 30 °C; concentration(Mg2+) 0.005 M, Ki(Succinate) 0.0013 ± 0.0004 M, concentration(Succinate) 0 to 0.01 M, concentration(D-Isocitrate) 0.004 M
  forward direction; tissue mycelium; inhibited by Phosphoenolpyruvate; cofactor Mg2+; rate law Uncompetitive inhibition; pH 6.8, 30 °C; Ki(Phosphoenolpyruvate) 0.00063 ± 3e-05 M, concentration(Mg2+) 0.005 M, concentration(D-Isocitrate) 0.004 M
  forward direction; tissue mycelium; inhibited by Itaconate; cofactor Mg2+; rate law Uncompetitive inhibition; pH 6.8, 30 °C; Ki(Itaconate) 5.9e-06 ± 5e-07 M, concentration(D-Isocitrate) 0.004 M, concentration(Mg2+) 0.005 M
  forward direction; tissue mycelium; inhibited by Oxalate; cofactor Mg2+; rate law Competitive inhibition; pH 6.8, 30 °C; concentration(D-Isocitrate) 0.004 M, concentration(Mg2+) 0.005 M, Ki(Oxalate) 0.0014 ± 0.0001 M, concentration(Oxalate) 0 to 0.0025 M
  forward direction; tissue mycelium; inhibited by Fumarate; cofactor Mg2+; rate law Competitive inhibition; pH 6.8, 30 °C; concentration(D-Isocitrate) 0.004 M, concentration(Mg2+) 0.005 M, Ki(Fumarate) 0.0048 ± 0.001 M
  forward direction; tissue mycelium; inhibited by Maleate; cofactor Mg2+; rate law Uncompetitive inhibition; pH 6.8, 30 °C; concentration(Mg2+) 0.005 M, concentration(D-Isocitrate) 0.004 M, Ki(Maleate) 0.0002 ± 2e-05 M
  forward direction; tissue mycelium; inhibited by 6-Phosphogluconate; cofactor Mg2+; rate law Noncompetitive inhibition; pH 6.8, 30 °C; Ki(6-Phosphogluconate) 0.0013 ± 0.0003 M, concentration(Mg2+) 0.005 M, concentration(D-Isocitrate) 0.004 M
  forward direction; tissue mycelium; inhibited by Citrate; cofactor Mg2+; rate law Mixed inhibition; pH 6.8, 30 °C; concentration(D-Isocitrate) 0.004 M, concentration(Mg2+) 0.005 M, Ki(Citrate) 0.0019 ± 0.0001 M
  forward direction; tissue mycelium; inhibited by Malate; cofactor Mg2+; rate law Mixed inhibition; pH 6.8, 30 °C; Ki(Malate) 0.022 ± 0.0003 M, concentration(Mg2+) 0.005 M, concentration(D-Isocitrate) 0.004 M
  reverse direction; tissue mycelium; inhibited by Phosphoenolpyruvate; cofactor Mg2+; rate law Uncompetitive inhibition; pH 7.5, 30 °C; Ki(Phosphoenolpyruvate) 0.00083 ± 0.00015 M, concentration(Mg2+) 0.005 M
  reverse direction; tissue mycelium; inhibited by Itaconate; cofactor Mg2+; rate law Uncompetitive inhibition; pH 7.5, 30 °C; Ki(Itaconate) 4.7e-06 ± 3e-07 M, concentration(Mg2+) 0.005 M
  reverse direction; tissue mycelium; inhibited by Oxalate; cofactor Mg2+; rate law Competitive inhibition; pH 7.5, 30 °C; Ki(Oxalate) 5.1e-05 ± 4e-06 M, concentration(Mg2+) 0.005 M
  reverse direction; tissue mycelium; inhibited by Phosphoenolpyruvate; cofactor Mg2+; rate law Competitive inhibition; pH 7.5, 30 °C; Ki(Phosphoenolpyruvate) 0.00072 ± 9e-05 M, concentration(Mg2+) 0.005 M
  reverse direction; tissue mycelium; inhibited by Itaconate; cofactor Mg2+; rate law Competitive inhibition; pH 7.5, 30 °C; concentration(Mg2+) 0.005 M, Ki(Itaconate) 5.2e-06 ± 7e-07 M
  reverse direction; tissue mycelium; inhibited by Oxalate; cofactor Mg2+; rate law Mixed inhibition; pH 7.5, 30 °C; concentration(Mg2+) 0.005 M, Ki(Oxalate) 0.00012 ± 1e-05 M

Reaction: D-Isocitrate <-> Glyoxylate + Succinate (SABIO-RK)